Regulatory mechanisms of DELLA stability by PTMs
Regulation of DELLA Proteins by Post-translational Modifications. Noel Blanco-Touriñán, et al. Plant Cell Physiol. 2020 Nov;61(11):1891-1901. PMC7758031, F1

Regulatory mechanisms of DELLA stability by PTMs. Ubiquitination: (1) canonical pathway: high GA levels allow for the formation of the GA–GID1–DELLA ternary complex and the subsequent recruitment of the SCFSLY1/GID2 E3 ubiquitin complex for DELLA ubiquitination (Ub) and degradation. (2) COP1 pathway: under shade or warm temperature, COP1 is quickly re-accumulated in the nucleus to target DELLAs for 26S proteasome-mediated degradation by the CUL4–DDBCOP1 complex. Likewise, COP1 enhances GA levels, thereby promoting DELLA destabilization through the canonical pathway. (3) FKF1 pathway: under long-day photoperiods, FKF1 interacts directly with DELLAs to promote their polyubiquitination by the SCFFKF1 complex and proteolytic degradation. SUMOylation: salt stress induces OTS SUMO protease degradation and consequently leads to the accumulation of SUMOylated (S) DELLAs. SUMO-conjugated DELLAs are able to bind to the SIM site of GID1 independently of GAs. Thus, GID1 is sequestered, which allows for the accumulation of non-SUMOylated DELLAs to trigger defense responses. Phosphorylation: phosphorylation (P) mediated by EL1 (and probably by MLKs and/or other kinases) stabilizes DELLAs, whereas TOPP4-mediated dephosphorylation leads to GA/GID1-dependent DELLA degradation.

Automatic matches of the figure's words to Homo sapiens gene names (unchecked): COP1, RBX1, SKP1, CUL1, DDB1
